Possible Homo sapiens genes, matched automatically to the figure's text: BAX, PTEN, FOXL2, TAF9B
Possible Mus musculus genes, matched automatically to the figure's text: Bax, Pten, Foxl2, Taf9b

Caption: Main mechanisms of estrogen-induced apoptosis in ovarian and endometrial cancer cells. On the right side of the figure, the main transcriptional mechanisms mediated by ERs are indicated; on the left side, an illustration of apoptotic pathway (highlighted by the red outline) and its consequent activated is shown. ERβ genomic and GPER non genomic signaling are involved in apoptosis of OC cells (1). In EC cells (2) ERβ expression is associated with TAF9B mRNA increase. The red arrows pointing up indicate activation and/or expression increase. See text for more details. P: phosphate group.
Paper: Estrogen Receptors-Mediated Apoptosis in Hormone-Dependent Cancers. Adele Chimento, et al. Int J Mol Sci. 2022 Feb;23(3):1242. PMC8835409, F5
Pathway figure: Estrogen Receptors-Mediated Apoptosis in Hormone-Dependent Cancers
